# COX10, Cox10p (Saccharomyces cerevisiae S288c)

Lipid-related gene in the LIPID MAPS Proteome Database (LMP007117). Gene ID 855931. UniProt P21592.

Synonyms: -
EC Number: 2.5.1.-
Function: Converts protoheme IX and farnesyl diphosphate to heme O
Function: Converts protoheme IX and farnesyl diphosphate to heme O. {ECO:0000269 PubMed:8118433}.
Similarity: Belongs to the UbiA prenyltransferase family
Similarity: Belongs to the UbiA prenyltransferase family. {ECO:0000305}.
Subcellular Location: Mitochondrion membrane; Multi-pass membrane protein.
KEGG pathways: Biosynthesis of secondary metabolites; Metabolic pathways; Oxidative phosphorylation; Porphyrin and chlorophyll metabolism
BioCyc pathways: aerobic respiration (cytochrome c); aerobic respiration (linear view)
Reactome pathways: Heme biosynthesis; Metabolism; Metabolism of porphyrins
GO function: protoheme IX farnesyltransferase activity (ISS)
GO process: heme a biosynthetic process (IMP); heme O biosynthetic process (IEA)
GO component: integral component of membrane (IEA); mitochondrial membrane (IEA)
Domains: Protohaem IX farnesyltransferase; Protohaem IX farnesyltransferase, mitochondria; UbiA prenyltransferase family